An enzyme

## Reaction
- protopanaxadiol + [reduced NADPH---hemoprotein reductase] + O2 = protopanaxatriol + [oxidized NADPH---hemoprotein reductase] + H2O

## Reactions in KEGG
- Protopanaxadiol + [Reduced NADPH---hemoprotein reductase] + Oxygen <=> Protopanaxatriol + [Oxidized NADPH---hemoprotein reductase] + H2O (R10591)

## Substrates
- protopanaxadiol; [reduced NADPH---hemoprotein reductase]; O2

## Products
- protopanaxatriol; [oxidized NADPH---hemoprotein reductase]; H2O

## Pathways
- Biosynthesis of various plant secondary metabolites (map00999)
- Biosynthesis of secondary metabolites (map01110)

This enzyme is protopanaxadiol 6-hydroxylase.
EC 1.14.14.121
Class: Oxidoreductases > Acting on paired donors, with incorporation or reduction of molecular oxygen > With reduced flavin or flavoprotein as one donor, and incorporation of one atom of oxygen into the other donor
Systematic name: protopanaxadiol,[reduced NADPH---hemoprotein reductase]:oxygen oxidoreductase (6alpha-hydroxylating)
Also called: protopanaxatriol synthase; P6H; CYP716A53v2

## Comment
- A cytochrome P-450 (heme-thiolate) protein isolated from the rhizomes of ginseng (Panax ginseng). Involved in the biosynthetic pathway of ginsenosides.

## Orthologs
- protopanaxadiol 6-hydroxylase (CYP716A53, K20546)

## History
- EC 1.14.14.121 created 2013 as EC 1.14.13.184, transferred 2018 to EC 1.14.14.121

## References
- Yue CJ et al. Protopanaxadiol 6-hydroxylase and its role in regulating the ginsenoside heterogeneity in Panax notoginseng cells. Biotechnol Bioeng 100:933-40 (2008) PMID:18351680
- Han JY et al. Cytochrome P450 CYP716A53v2 catalyzes the formation of protopanaxatriol from protopanaxadiol during ginsenoside biosynthesis in Panax ginseng. Plant Cell Physiol 53:1535-45 (2012) PMID:22875608
